Candidate Homo sapiens genes, from OCR of the figure and alias matching: TLR3, MAVS, STAT2, IRF9, TBK1, IRF3, OAS1

Caption: HBV suppression of type I interferon (IFN) response (Green arrows indicate the related signaling pathways and T-arrows in red indicate blocking the targets). Different HBV proteins block the type I IFN response. For example, hepatitis B surface antigen (HBsAg) inhibits interferon regulatory transcription factor 7 (IFR7) and nuclear factor kappa B subunit 1 (NF-κB) interaction to block NF-κB translocation to the nucleus and block type 1 IFN production. Hepatitis B e antigen (HBeAg) blocks toll-like receptor 3 (TLR3) binding to toll-like receptor adaptor molecule 1 (TRIF) to suppress the TLR3 pathway. HBV core protein inhibits production of type I IFNs and interferon-stimulated response elements (ISREs). Hepatitis B X protein (HBX) proteins inhibit binding of mitochondrial antiviral signaling protein (MAVS) to mitochondria to block the RIG1-MAVS pathway. HBV polymerase inhibits binding of DEAD-Box Helicase 3 X-Linked (DDX3) to the TBK1/IKKE complex, inhibits the RIG-I pathway, and blocks interferon-stimulated gene factor 3 (ISGF3) to inhibit ISRE production. Abbreviations—TLR3: Toll-like receptor 3, TRIF: Toll-like receptor adaptor molecule 1, TBK1: TANK-binding kinase 1, IKKE: inhibitor of nuclear factor-kB kinase, IRF3: interferon regulatory transcription factor 3, NF-κB: nuclear factor kappa B, dsRNA: double-stranded RNA, dsDNA: double-stranded DNA, MAVS: mitochondrial antiviral signaling protein, RIG-I: retinoic acid-inducible gene I, IRF-7: interferon regulatory transcription factor 7, IFNAR1/2: interferon alpha receptor 1/2, TYK2: tyrosine kinase 2, JAK1: Janus kinase 1, STAT1/2: signal transducer and activator of transcription 1/2, IRF-9: interferon regulatory transcription factor 9, ISGF3: interferon-stimulated gene factor 3, ISRE: interferon-stimulated response element, ISGs: interferon-stimulated genes, OAS1: 2’-5’ oligoadenylate synthetase 1, MX-A: myxovirus resistance A.
Paper: The Interactions Between HBV and the Innate Immunity of Hepatocytes. Fayed Attia Koutb Megahed, et al. Viruses. 2020 Mar;12(3):285. PMC7150781, F3
Pathway figure: HBV suppression of type I interferon (IFN) response (Green arrows indicate the related signaling pathways and T-arrows in red indicate blocking the targets)
